anandamide degradation

Organisms with evidence: Homo sapiens
Source: MetaCyc

Identifier: PWY6666-1
Pathway class: Fatty Acid and Lipid Degradation
Linked pathways: ethanolamine -> superpathway of phospholipid biosynthesis II (plants); arachidonate -> fatty acid beta-oxidation I (generic)
Expected taxonomic range: Metazoa

Steps:
1. anandamide + H2O => arachidonate + ethanolamine (EC 3.5.1.99; RXN6666-2)
   enzyme: anandamide amidohydrolase [Homo sapiens], encoded by FAAH (O00519); inhibited by linoleoyl ethanolamide (competitive), 19-hydroxy-1,1,1-trifluoro-10(Z)-nonadecen-2-one; located in membrane
   enzyme: anandamide amidohydrolase [Homo sapiens], encoded by FAAH2 (Q6GMR7); located in membrane

Genes (2): FAAH, FAAH2
